7-cyano-7-deazaguanine biosynthesis in Staphylococcus aureus (strain Newman)

Class: Purine metabolism

Member: 7-cyano-7-deazaguanine synthase, gene queC (NWMN_0681), UniProt A6QF21, EC 6.3.4.20
  7-carboxy-7-carbaguanine + NH4(+) + 2 ATP => 7-cyano-7-carbaguanine + 2 AMP + 2 diphosphate + 2 H(+) [RHEA:27982]
  7-carboxy-7-carbaguanine + ATP + H(+) => 7-carboxyadenylyl-7-carbaguanine + diphosphate [RHEA:85175]
  7-carboxyadenylyl-7-carbaguanine + NH4(+) => 7-amido-7-carbaguanine + AMP + 2 H(+) [RHEA:85179]
  7-amido-7-carbaguanine + ATP => 7-iminomethyladenylyl-7-carbaguanine + diphosphate [RHEA:85183]
  7-iminomethyladenylyl-7-carbaguanine => 7-cyano-7-carbaguanine + AMP + H(+) [RHEA:85187]
  Cofactors: Zn(2+)
  Evidence for the pathway: by sequence model
